Drug: Zimberelimab (USAN)
KEGG drug D12063

Properties:
* Formula: C6436H9878N1674O2042S40
* Exact mass: 144568.9401
* Mol weight: 144657.95
* Type: Peptide Monoclonal antibody
* Sequence: (Heavy chain) QLQLQESGPG LVKPSETLTL TCTVSADSIS STTYYWVWIR QPPGKGLEWI GSISYSGSTY YNPSLKSRVT VSVDTSKNQF SLKLNSVAAT DTALYYCARH LGYNGRYLPF DYWGQGTLVT VSSASTKGPS VFPLAPCSRS TSESTAALGC LVKDYFPEPV TVSWNSGALT SGVHTFPAVL QSSGLYSLSS VVTVPSSSLG TKTYTCNVDH KPSNTKVDKR VESKYGPPCP PCPAPEFLGG PSVFLFPPKP KDTLMISRTP EVTCVVVDVS QEDPEVQFNW YVDGVEVHNA KTKPREEQFN STYRVVSVLT VLHQDWLNGK EYKCKVSNKG LPSSIEKTIS KAKGQPREPQ VYTLPPSQEE MTKNQVSLTC LVKGFYPSDI AVEWESNGQP ENNYKTTPPV LDSDGSFFLY SRLTVDKSRW QEGNVFSCSV MHEALHNHYT QKSLSLSLGK (Light chain) QSALTQPASV SGSPGQSITI SCTGTSSDVG FYNYVSWYQQ HPGKAPELMI YDVSNRPSGV SDRFSGSKSG NTASLTISGL QAEDEADYYC SSYTSISTWV FGGGTKLTVL GQPKAAPSVT LFPPSSEELQ ANKATLVCLI SDFYPGAVTV AWKADSSPVK AGVETTTPSK QSNNKYAASS YLSLTPEQWK SHRSYSCQVT HEGSTVEKTV APTECS (Disulfide bride: H22-H97, H137-L215, H150-H206, H229-H'229, H232-H'232, H264-H324, H370-H428, H'22-H'97, H'137-L'215, H'150-H'206, H'264-H'324, H'370-H'428, L22-L90, L138-L197, L'22-L'90, L'138-L'197)

Efficacy:
* Antineoplastic

Targets:
* PDCD1 (PD1, CD279)

Pathways of the targets:
* Cell adhesion molecules (hsa04514)
* T cell receptor signaling pathway (hsa04660)
* PD-L1 expression and PD-1 checkpoint pathway in cancer (hsa05235)

Class:
* Antineoplastic
* DG02938  Immune checkpoint inhibitor

Classification:
* Drug groups > Antineoplastic > DG02938  Immune checkpoint inhibitor
* Target-based classification of drugs > Cell surface molecules and ligands > Other cell surface molecules > Immune checkpoints > PDCD1 (PD1, CD279)

Cross-references:
* CAS: 2259860-24-5
* PubChem: 497620476
